15-oxoprostaglandin F1alpha (cpd41102) in ModelSEED biochemistry

formula C20H33O5, charge -1; SMILES CCCCCC(=O)/C=C/[C@@H]1[C@@H](CCCCCCC(=O)[O-])[C@@H](O)C[C@H]1O; InChIKey QPXXPLNAYDQELM-QNXXGYPUSA-M

Synonyms: (9alpha,11alpha,13E)-9,11-dihydroxy-15-oxoprost-13-en-1-oate; 15-dehydro-prostaglandin F1alpha; 15-keto-PGF1alpha; 15-keto-prostaglandin F1alpha; 15-oxo-prostaglandin F1alpha; 15k-PGF1a; 9S,11R-dihydroxy-15-oxo-13E-prostaenoate

MetaCyc CPD-24687; ChEBI 79072

Formed in:
- NAD + Prostaglandin F1alpha <=> NADH + H+ + 15-oxoprostaglandin F1alpha (rxn58660)
Consumed in:
- NADPH + H+ + 15-oxoprostaglandin F1alpha => NADP + 13,14-dihydro-15-oxo-prostaglandin F1alpha (rxn52991)